iKS1317 (BioModels BIOMD0000001087): Thiamine metabolism
Organism: an unnamed organism
8 reactions and 9 genes.
The model assigns no subsystems; reactions are grouped by the KEGG pathway of their KEGG reaction, so a group may be only a fragment of its pathway.

- Glyceraldehyde 3-phosphate + H+ + Pyruvate → CO2 + 1-deoxy-D-xylulose 5-phosphate in the cytoplasm. 1-deoxy-D-xylulose 5-phosphate synthase (EC 2.2.1.7), encoded by SCO6013 or SC6A5.17.
- 4-Amino-5-hydroxymethyl-2-methylpyrimidine + ATP → 4-Amino-2-methyl-5-phosphomethylpyrimidine + ADP + H+ in the cytoplasm. hydroxymethylpyrimidine kinase (ATP) (EC 2.7.1.49), encoded by SC7A1.07.
- 4-Amino-2-methyl-5-phosphomethylpyrimidine + ATP → 2-Methyl-4-amino-5-hydroxymethylpyrimidine diphosphate + ADP in the cytoplasm. phosphomethylpyrimidine kinase (EC 2.7.4.7), encoded by SC7A1.07.
- 2-Methyl-4-amino-5-hydroxymethylpyrimidine diphosphate + 4-Methyl-5-(2-phosphoethyl)-thiazole + H+ → Diphosphate + Thiamin monophosphate in the cytoplasm. thiamine-phosphate diphosphorylase (EC 2.5.1.3), encoded by thiE.
- ATP + Thiamin monophosphate → ADP + Thiamine diphosphate in the cytoplasm. thiamine-phosphate kinase (EC 2.7.4.16), encoded by SC7A1.06.
- H2O + Thiamine diphosphate → H+ + Phosphate + Thiamin monophosphate in the cytoplasm. nucleoside triphosphate phosphohydrolase (EC 3.6.1.15), encoded by SCE19A.02c.
- L-Cysteine + [Enzyme]-cysteine → L-Alanine + [Enzyme]-S-sulfanylcysteine in the cytoplasm. ISC/NIF Cysteine desulfuration (EC 2.8.1.7), encoded by SCC22.03c or SCO2157 or SC2A11.20.
- ATP + Thiamin → ADP + H+ + Thiamin monophosphate in the cytoplasm. thiamine kinase (EC 2.7.1.89), no gene assigned.

Genes: SCO6013, SC6A5.17, SC7A1.07, SCC22.03c, SCO2157, SC2A11.20, SC7A1.06, thiE, SCE19A.02c